# AUTS2
Organism: Homo sapiens
Identifier: Q8WXX7
Protein name: Autism susceptibility gene 2 protein

Regulation collected from pathway and interaction resources:
FOXP2 (Forkhead box protein P2) induces transcription of AUTS2 [SIGNOR; PMID 25232744]
FOXP3 (Forkhead box protein P3) regulates transcription of AUTS2 [HTRIdb; PMID 20554955]
TBR1 (T-box brain protein 1) induces transcription of AUTS2 [ExTRI, NTNU.Curated, SIGNOR; PMID 20615956]
Binding partners, no direction known: EP300 [HINT, IntAct; PMID 25519132, 34637754]; PCGF5 [HINT, IntAct; PMID 25519132, 33961781]

Intercellular roles and location: intracellular